L-Glutamine + D-Fructose 6-phosphate = L-Glutamic acid + D-Glucosamine 6-phosphate ( Fructose and Mannose metabolism )
Source: INOH, through Pathway Commons. Organism: Homo sapiens.
Pathway Commons derived these pairs by rule from the database's reactions. Any PMIDs belong to those reactions, and may not test the pair. Where INOH names a whole class, such as kinases, every member is listed, tested or not.

Network:
- Each of D-Glucosamine 6-phosphate, D-Fructose 6-phosphate, L-glutamic acid is consumed under control of GFPT1, GFPT2.
- L-glutamine is consumed under control of GFPT1, GFPT2 [PMID 1460020, 10198162, 11842094].
- Each of D-Glucosamine 6-phosphate, L-glutamic acid is used to produce D-Fructose 6-phosphate, L-glutamine.
- Each of D-Fructose 6-phosphate, L-glutamine is used to produce D-Glucosamine 6-phosphate, L-glutamic acid.
- Each of GFPT1, GFPT2 controls production of D-Fructose 6-phosphate, D-Glucosamine 6-phosphate, L-glutamic acid, L-glutamine.
- D-Glucosamine 6-phosphate reacts with L-glutamic acid.
- D-Fructose 6-phosphate reacts with L-glutamine.

Genes (2): GFPT1, GFPT2
Small molecules (4): D-Fructose 6-phosphate; D-Glucosamine 6-phosphate; L-glutamic acid; L-glutamine